UMP biosynthesis via de novo pathway in Brucella ovis (strain ATCC 25840 / 63/290 / NCTC 10512)

Class: Pyrimidine metabolism

Sub-pathway: (S)-dihydroorotate from bicarbonate
Step 1 of 3: Carbamoyl phosphate synthase small chain, gene carA (BOV_1439), UniProt A5VRM1, EC 6.3.5.5
  hydrogencarbonate + L-glutamine + 2 ATP + H2O = carbamoyl phosphate + L-glutamate + 2 ADP + phosphate + 2 H(+) [RHEA:18633]
  L-glutamine + H2O = L-glutamate + NH4(+) [RHEA:15889]
  Function: Small subunit of the glutamine-dependent carbamoyl phosphate synthetase (CPSase). CPSase catalyzes the formation of carbamoyl phosphate from the ammonia moiety of glutamine, carbonate, and phosphate donated by ATP, constituting the first step of 2 biosynthetic pathways, one leading to arginine and/or urea and the other to pyrimidine nucleotides. The small subunit (glutamine amidotransferase) binds and cleaves glutamine to supply the large subunit with the substrate ammonia.
  Evidence for the pathway: by sequence model
Step 2 of 3: Aspartate carbamoyltransferase catalytic subunit, gene pyrB (BOV_A0564), UniProt A5VUT1, EC 2.1.3.2
  carbamoyl phosphate + L-aspartate = N-carbamoyl-L-aspartate + phosphate + H(+) [RHEA:20013]
  Function: Catalyzes the condensation of carbamoyl phosphate and aspartate to form carbamoyl aspartate and inorganic phosphate, the committed step in the de novo pyrimidine nucleotide biosynthesis pathway.
  Evidence for the pathway: by sequence model

Sub-pathway: orotate from (S)-dihydroorotate (quinone route)
Step 1 of 1: Dihydroorotate dehydrogenase (quinone), gene pyrD (BOV_0325), UniProt A5VNQ1, EC 1.3.5.2
  (S)-dihydroorotate + a quinone = orotate + a quinol [RHEA:30187]
  Cofactors: FMN
  Location: Cell membrane; Peripheral membrane protein
  Evidence for the pathway: by sequence model

Sub-pathway: UMP from orotate
Step 1 of 2: Orotate phosphoribosyltransferase, gene pyrE (BOV_0646), UniProt A5VPJ0, EC 2.4.2.10
  orotidine 5'-phosphate + diphosphate = orotate + 5-phospho-alpha-D-ribose 1-diphosphate [RHEA:10380]
  Cofactors: Mg(2+)
  Evidence for the pathway: by sequence model
